Pathway figure: Induction of methionine adenosyltransferase 2A in tamoxifen-resistant breast cancer cells
Paper: Induction of methionine adenosyltransferase 2A in tamoxifen-resistant breast cancer cells. Nguyen Thi Thuy Phuong, et al. Oncotarget. 2016 Mar 22;7(12):13902-13916. PMC4924687, Figure 7

Caption: The scheme shows positive feedback loop between the PTEN-controlled PI3K/Akt pathway and miR-146b-controlled NF-κB/MAT2A expression.
